Text mining of the figure suggests these Homo sapiens genes: WARS1, RB1, E2F1, E2F2, E2F3, E2F4, E2F5, E2F6, E2F7, E2F8, CDK2, CDKN1A, TCEAL1, NSG1, H3P16, CDKL1, CDKL2, CDKL3, CDKL4, CDKL5, CDK3, CDK4, CDK5, CDK6, CDK7, CDK8, CDK9, CDK10, CDK11A, CDK11B, CDK12, CDK13, CDK14, CDK15, CDK16, CDK17, CDK18, CDK19, CDK20, CDK1, CDKN2A, CDKN2D, F9, REG1A, IL23A, H3P13, H3P10, CDKN2C, UBE2I, MAFK, EEF1E1, ZNF197, ATRAID, LAMTOR1, TPPP2, H3P12, CDKN2B, MRPL28, SUB1, NXT1, H3P9, MED21

Caption: Arrows and minus signs represent positive and negative regulatory effects, respectively. P, phosphorylated. This figure was modified from Reference .
Paper: The Regulatory Mechanisms of Tumor Suppressor P16INK4A and Relevance to Cancer. Junan Li, et al. Biochemistry. ;50(25):5566-5582. PMC3127263, F1
Pathway figure: Regulatory Mechanisms of Tumor Suppressor P16INK4A and Relevance to Cancer
